Possible Homo sapiens genes, matched automatically to the figure's text: STK24, MAPK1, MAPK3, BUB1B, MAPK14, DCPS, CKS1B, CLN3, MAPK10, ACTA2, FLI1, MCHR2, TMEM50A, MAPK8, ACTB, ACTG1, CDC42, MAP2K6, MAP2K7, MAP2K4, ADCY10, ACTA1, TNK2, ACTC1, RORC, CRTC2, PPP3R1, MAPK11, MAPK13, MAP2K5, ACTG2, RRAGC, MAPK12, MAP2K3, MAPK9

Caption: Mutations in non-essential genes affecting stress response pathways confer Ino− phenotypes. a Protein kinase C–Cell Wall integrity (PKC–CWI) pathway, signaling required for G1-S progression and Target of Rapamycin (TOR) pathway. b High osmolarity glycerol (HOG) pathway and signaling required for G2-M progression. Mutations in genes shaded in gray confer an Ino− phenotype. Genes enclosed in a rectangle are essential. Genes enclosed in a cylinder encode pore-forming proteins. Genes enclosed in a box with an upward arrow encode glycosylated transmembrane sensors. A black circle with a white letter “P” represents a phosphorylated target. A black oval with white letters “GTP” indicates a GTP-binding protein. Genes encoding mitogen activated protein kinase (MAPK) cascade components (kinases and scaffold proteins) are indicated with star symbols and elongated octagons according to the key on the left side of the figure. CW cell wall, PM plasma membrane, N nucleus
Paper: Genome-wide screen for inositol auxotrophy in Saccharomyces cerevisiae implicates lipid metabolism in stress response signaling. Manuel J. Villa-García, et al. Mol Genet Genomics. ;285(2):125-149. PMC3037835, F4
Pathway figure: Mutations in non-essential genes affecting stress response pathways confer Ino− phenotypes
